Comparative pharmacogenomic analysis of three classic TCM prescriptions for coronary heart disease based on molecular network modeling
A comparative pharmacogenomic analysis of three classic TCM prescriptions for coronary heart disease based on molecular network modeling. Ying-ying Zhang, et al. Acta Pharmacol Sin. 2020 Jun;41(6):735-744. PMC7471444, F5

The PPAR signaling pathway is shown as an example of the overlapping pathways among the three decoctions. The red, blue and yellow stars represent the molecules affected by the ZSXBGZ, XFZY, and GLXBBX decoctions, respectively.

Automatic matches of the figure's words to Homo sapiens gene names (unchecked): PLTP, LPL, UCP1, ILK, UBC, AQP7
